Text mining of the figure suggests these Homo sapiens genes: CREB3, CASP10, APAF1, CASP9, CREB1, TNFRSF1A, TNF, ATF2, CASP7, CREB3L4, BIRC5, STAT1, CREB3L2, CASP14, CREM, ATF1, CASP8, CASP6, CASP3, CREB5, CASP12, CASP5, CASP2, CREB3L1, CASP4, CASP1, CREB3L3

Caption: Therapeutic targeting of caspase activation signaling.Ligand binding to death receptors (extrinsic pathway) results in death initiation signaling complex activation and signaling through initiator caspase 8. Numerous external signals cause the cytochrome c release from mitochondria (intrinsic pathway), resulting in apoptosome formation and signaling through initiator caspase 9. Initiator caspases amplify the apoptotic signal via cleavage of downstream, effector caspases that induce irreversible damage to DNA and vital cellular machinery. Apoptin’s subcellular localization might be driven by its phosphorylation status. Once in the nucleus, apoptin binds to several protein partners and DNA through a highly inconsistent secondary and tertiary structure. Novel therapeutic compounds, such as shepheridin, LY2181308 (an antisense oligonucleotide), EM-1421, and YM155, exhibit anti-tumor therapeutic efficacy in the clinical management of cancer patients by directly targeting survivin and/or inducing caspase expression and activity, ultimately resulting in apoptosis mediated via both intrinsic and extrinsic apoptotic pathways.
Paper: Targeting caspases in cancer therapeutics. Patrick Hensley, et al. Biol Chem. ;394(7):831-843. PMC3721733, F1
Pathway figure: Therapeutic targeting of caspase activation signaling.Ligand binding to death receptors (extrinsic pathway) results in death initiation signaling complex activation and signaling through initiator caspase 8
